# ZNRD1 (RNA polymerase I subunit H)

Organism: Homo sapiens
Source: TRRUST v2
Content: regulatory links found by sentence-based text mining and checked by hand

Activated targets (2):
- BCL2 (BCL2 apoptosis regulator): PMID 16373708, 16609701
- ABCB1 (ATP binding cassette subfamily B member 1): PMID 16373708
